Colforsin
Cavia porcellus, Comparative Toxicogenomics Database, MeSH D005576

Colforsin results in increased activity of protein:
- CFTR (PMID 15140627)
